MNXR182003: hexokinase

Reaction: alpha-D-mannopyranose + H(+) + ATP = ADP + D-Allose 6-phosphate
Mass and charge balanced.
EC numbers: 2.7.1.1 (hexokinase)

The same reaction in each source database:
- ModelSEED rxn36738 (hexokinase; ATP-dependent hexokinase; ATP:D-hexose 6-phosphotransferase; HEXOKINASE-RXN.c.metaexp.CPD-13559_MANNOSE-6P; glucose ATP phosphotransferase; hexokinase (phosphorylating); hexokinase D; hexokinase type IV; hexokinase type IV glucokinase): ATP + alpha-D-Mannose = ADP + H+ + D-Hexose 6-phosphate
- ModelSEED rxn36745 (hexokinase; ATP-dependent hexokinase; ATP:D-hexose 6-phosphotransferase; HEXOKINASE-RXN.d.metaexp.CPD-13559_MANNOSE-6P; glucose ATP phosphotransferase; hexokinase (phosphorylating); hexokinase D; hexokinase type IV; hexokinase type IV glucokinase): ATP + alpha-D-Mannose = ADP + H+ + D-Hexose 6-phosphate
